IMP biosynthesis via salvage pathway in Meriones unguiculatus (Mongolian jird) (Gerbillus unguiculatus)

Class: Purine metabolism

Sub-pathway: IMP from hypoxanthine
Step 1 of 1: Hypoxanthine-guanine phosphoribosyltransferase, gene HPRT1, UniProt P47959, EC 2.4.2.8
  hypoxanthine + 5-phospho-alpha-D-ribose 1-diphosphate => IMP + diphosphate [RHEA:17973]
  guanine + 5-phospho-alpha-D-ribose 1-diphosphate => GMP + diphosphate [RHEA:25424]
  Cofactors: Mg(2+)
  Location: Cytoplasm
